Pathway figure: TGFB, IL-1B, IL-6 levels and TGFB/Smad pathway reactivity regulate the link between allergic diseases, cancer risk, and metabolic dysregulations
Paper: TGF-β, IL-1β, IL-6 levels and TGF-β/Smad pathway reactivity regulate the link between allergic diseases, cancer risk, and metabolic dysregulations. Zeev Elkoshi. Front Immunol. 2024;15:1371753. PMC11019030, F1

Caption: the interrelations between circulating TGF-β levels, asthma, allergic rhinitis, metabolic dysregulations, cancer risk and metabolic pathways. A single arrow indicates a causative effect. Two arrows pointing in opposite directions indicate an association between the two events.
